Pathway: isopentenyl diphosphate biosynthesis via mevalonate pathway
Organism: Gibberella zeae (strain ATCC MYA-4620 / CBS 123657 / FGSC 9075 / NRRL 31084 / PH-1) (Wheat head blight fungus) (Fusarium graminearum)

Class: Isoprenoid biosynthesis

Sub-pathway: isopentenyl diphosphate from (R)-mevalonate
Step 1 of 3: Mevalonate kinase ERG12, gene ERG12, UniProt I1RPE5, EC 2.7.1.36
  (R)-mevalonate + ATP => (R)-5-phosphomevalonate + ADP + H(+) [RHEA:17065] PMID:30874562
  Cofactors: Mg(2+)
  Location: Cytoplasm, cytosol
  Evidence for the pathway: curator inference (PMID:30874562)
Step 2 of 3: Phosphomevalonate kinase ERG8, gene ERG8, UniProt I1RZD0, EC 2.7.4.2
  (R)-5-phosphomevalonate + ATP => (R)-5-diphosphomevalonate + ADP [RHEA:16341] PMID:30874562
  Function: Phosphomevalonate kinase; part of the second module of ergosterol biosynthesis pathway that includes the middle steps of the pathway (By similarity). ERG8 converts 5-phosphomevalonate to 5-diphosphomevalonate (By similarity). The second module is carried out in the vacuole and involves the formation of farnesyl diphosphate, which is also an important intermediate in the biosynthesis of ubiquinone, dolichol, heme and prenylated proteins. Activity by the mevalonate kinase ERG12 (FG05912) first converts mevalonate into 5-phosphomevalonate. 5-phosphomevalonate is then further converted to 5-diphosphomevalonate by the phosphomevalonate kinase ERG8 (FG09764). The diphosphomevalonate decarboxylase ERG19 (FG10424) then produces isopentenyl diphosphate. The isopentenyl-diphosphate delta-isomerase IDI1 (FG09722) then catalyzes the 1,3-allylic rearrangement of the homoallylic substrate isopentenyl (IPP) to its highly electrophilic allylic isomer, dimethylallyl diphosphate (DMAPP). Finally the farnesyl diphosphate synthase ERG20 (FG06784) catalyzes the sequential condensation of isopentenyl pyrophosphate with dimethylallyl pyrophosphate, and then with the resultant geranylpyrophosphate to the ultimate product farnesyl pyrophosphate (Probable).
  Evidence for the pathway: curator inference (PMID:30874562)
Step 3 of 3: Diphosphomevalonate decarboxylase ERG19, gene ERG19, UniProt I1S130, EC 4.1.1.33
  (R)-5-diphosphomevalonate + ATP => isopentenyl diphosphate + ADP + CO2 + phosphate [RHEA:23732] PMID:30874562
  Evidence for the pathway: curator inference (PMID:30874562)
